Organism: Xenopus tropicalis (Western clawed frog) (Silurana tropicalis)

Member: 7-dehydrocholesterol reductase, gene dhcr7, UniProt Q6P4M0, EC 1.3.1.21
  7-dehydrocholesterol + NADPH + H(+) => cholesterol + NADP(+) [RHEA:23984]
  7-dehydrodesmosterol + NADPH + H(+) => desmosterol + NADP(+) [RHEA:46740]
  Location: Endoplasmic reticulum membrane; Multi-pass membrane protein
  Evidence for the pathway: by similarity

Pathway: cholesterol biosynthesis (steroid biosynthesis) in Xenopus tropicalis (Western clawed frog) (Silurana tropicalis).
